Regulator: CRZ1
Species: Saccharomyces cerevisiae S288C
Database: Saccharomyces Genome Database
Regulator gene: YNL027W, DNA-binding transcription factor CRZ1

Activated targets (1):
- PHO89 (YBR296C), Pho89p: cellular response to alkaline pH; chromatin immunoprecipitation-PCR, cellular response to alkaline pH; chromatin immunoprecipitation-seq, cellular response to alkaline pH
